# (GlcNAc)3 (Man)3
KEGG glycan G00779

## Properties
  Mass: 1114
  Composition: (GlcNAc)3 (Man)3

## Cross-references
  CCSD
  :
  2693
  5842
  5843
  5844
  5845
  5846
  5847
  16038
  20500
  21825
  28838
  30880
  31489
  GlyTouCan:
  G06920GM
  JCGGDB:
  JCGG-STR008291
